Pathway figure: Extracellular matrix-induced signaling pathways in mesenchymal stem/stromal cells
Paper: Extracellular matrix-induced signaling pathways in mesenchymal stem/stromal cells. Ekaterina Sergeevna Novoseletskaya, et al. Cell Commun Signal. 2023;21(19):244. PMC10507829, F1
Automatic matches of the figure's words to Homo sapiens gene names (unchecked): ITGA11, ITGB1, CAV1, EMP2, PRKCA, FYN, ARHGAP35, CAPN2, ZYX, RHOA, ACTN4, VASP, FLNA, TLN1, PDPK1, PXN, PTEN, PTK2, PPP1R12A, CDC42, MYL12B, CTNNB1, VAV3, RAC1, PAK4, DOCK1, BCAR1, CRK, RAPGEF1, EGF, EGFR, SHC2, HRAS, RAF1, JUN, CD44, ELK1, MAP2K1, SRC, CTTN, GRB2, WAS, ARAF, CCND1, BAD, BCL2, GAB1, AKT3, ARHGEF12, PLCE1, ITPR1, CAMK2A, CTSL, DROSHA, STAT3, KDR, HOXD10, PRKACA, HSPB2, VEGFA

Caption: General networks of signaling pathways from ECM receptors obtained from the KEGG PATHWAY Database: A—integrins, B—CD44, and C—HSPG
